Enzyme Inhibitor Studies Reveal Complex Control of Methyl-D-Erythritol 4-Phosphate (MEP) Pathway Enzyme Expression in Catharanthus roseus
Enzyme Inhibitor Studies Reveal Complex Control of Methyl-D-Erythritol 4-Phosphate (MEP) Pathway Enzyme Expression in Catharanthus roseus . Mei Han, et al. PLoS One. 2013;8(5):e62467. PMC3641079, F1

Enzymes analyzed in the present study are in bold face (DXS, 1-deoxy-D-xylulose 5-phosphate synthase; DXR, deoxyxylulose 5-phosphate reductoisomerase; HDS, hydroxymethylbutenyl diphosphate synthase). GAP, glyceraldehyde 3-phosphate; DXP, deoxyxylulose 5-phosphate; MEP, methylerythritol 4-phosphate; MEcPP, methylerythritol 2,4-cyclodiphosphate; HMBPP, hydroxymethylbutenyl diphosphate; IPP, isopentenyl diphosphate; DMAPP, dimethylallyl diphosphate; GPP, geranyl diphosphate; GGPP, geranylgeranyl diphosphate. ABA, abscisic acid. The step branching to thiamine from DXP is indicated. Furthermore, inhibition of DXS and DXR by 5-ketoclomazone (formed in planta from clomazone) and fosmidomycin, respectively, is highlighted. Dashed arrows indicate multiple steps.

Candidate Homo sapiens genes, from OCR of the figure and alias matching: INPP5E
